MNXR194430: reaction in the MetaNetX namespace

Reaction: AMP (MNXM728294) [side 1] + NAD(+) (MNXM8) [side 2] = AMP (MNXM728294) [side 2] + NAD(+) (MNXM8) [side 1]
Mass and charge balanced. Transport between compartments.

The same reaction in each source database:
- Rhea 65424: AMP(in) + NAD(+)(out) = AMP(out) + NAD(+)(in)
